PSAP: pathway-derived functional interactions
Reactome functional interaction network. Organism: Homo sapiens.

PSAP acts on [activation] ASAH1, GALC.
PSAP is acted on by [catalysis] ARSA, CTSA, GLA, GLB1, HEXA, HEXB, NEU1, NEU4.
PSAP is functionally linked, without direction, to [same complex, shared input] GNAI1, GNAI2, GNAI3, GNAT3, GNB1, GNG2, GPR37, GPR37L1.
PSAP is functionally linked, without direction, to [same complex] GBA1.
PSAP is inhibited by (-) [inhibition] GPSM1, GPSM3.